Organisms with evidence: Arabidopsis thaliana, Brassica oleracea
Source: PlantCyc 17.0

Reactions in order:
1. S-adenosyl-L-methionine + a thiol => S-adenosyl-L-homocysteine + a methyl thioether + H+ (EC 2.1.1.9)
   enzyme: thiol S-methyltransferase [Arabidopsis thaliana], gene not recorded; evidence: PMID 18522943. Note: Conversion of a xenobiotic (fenclorim) cysteine-S-conjugate to its corresponding S-methylated xenobiotic was detected in extracts from Arabidopsis cell suspension culture in a protein-dependent manner, in the presence of SAM. No thiol intermediate was detected suggesting that the C-S lyase and methyltransferase must act in a closely coordinated manner in the conversion. The combined enzyme activities were greatly enhanced in cells treated with fenclorim. No gene has been identified for either of the enzyme activity.
   enzyme: thiol methyltransferase [Brassica oleracea], gene not recorded; evidence: PMID 10933880. Note: A protein fraction rich in thiol methyl transferase (TMT) activity from Brassica oleracea was purified by affinity chromotography on adenosine agarose column which preferentially bound TMT. The individual isoforms were separated by HPLC. The enzyme has a Bi Bi kinetic mechanism where the S-adenosyl-L-methionine is the first substrate and the S-adenosyl-L-homocysteine is the last product to be released. This enzyme (isoform III) methylates thiocyanate, organic thiols and bisulphides.
   enzyme: thiol methyltransferase [Brassica oleracea], gene not recorded; evidence: PMID 10933880. Note: A protein fraction, rich in thiol methyl transferase (TMT) activity from Brassica oleracea was purified by affinity chromotography on adenosine agarose column which preferentially bound TMT. The individual isoforms were separated by HPLC. The enzyme has a Bi Bi kinetic mechanism where S-adenosyl-L-methionine is the first substrate and the S-adenosyl-L-homocysteine is the last product to be released. This enzyme (isoform V) methylates thiocyanate, organic thiols and bisulphides.
   enzyme: thiol methyltransferase [Brassica oleracea], gene not recorded; evidence: PMID 10933880. Note: A protein fraction rich in thiol methyl transferase (TMT) activity was purified from Brassica oleracea by affinity chromotography on adenosine agarose column which preferentially bound TMT. The individual isoforms were separated by HPLC. The enzyme has a Bi Bi kinetic mechanism where S-adenosyl-L-methionine is the first substrate and the S-adenosyl-L-homocysteine is the last product to be released. This enzyme (isoform II) methylates thiocyanate, organic thiols and bisulphides.
2. S-adenosyl-L-methionine + thiocyanate => methyl thiocyanate + S-adenosyl-L-homocysteine (EC 2.1.1)
   enzyme: thiocyanate methyltransferase [Brassica oleracea], encoded by TMT2; evidence: PMID 12369626, 10933880. Note: A cDNA clone was isolated from Brassica oleracea tissues. The cDNA was recombinantly expressed in E.coli and the expressed protein was characterized. The gene encoded a protein with sequence homology to thiol methyltransferases (TMT). The enzyme catalyzed the methylation of all the substartes of TMT's: I-, HS-, -SCN and thiophenol. Several isoforms of TMT's are known to be present in Brassica oleracea, the above enzyme is TMT2. The expression of these TMTs coincide with the accumulation of glucosinolates in cabbage.
   enzyme: thiocyanate methyltransferase [Brassica oleracea], encoded by TMT1; evidence: PMID 12369626, 10933880. Note: A cDNA clone was isolated from Brassica oleracea tissues. The cDNA was recombinantly expressed in E.coli and the expressed protein was characterized. The gene encoded a protein with sequence homology to thiol methyltransferases (TMT). The enzyme catalyzed the methylation of all the substartes of TMT's: I-, HS-, -SCN and thiophenol. Several isoforms of TMT's are known to be present in Brassica oleracea, the above enzyme is TMT1. The expression of these TMTs coincide with the accumulation of glucosinolates in cabbage tissues.

Genes (2): TMT2, TMT1

This is the pathway sulfur volatiles biosynthesis

Identifier: PWY-6736
Pathway class: Metabolic Clusters; Sulfur Compound Metabolism
Linked pathways: thiocyanate -> glucosinolate activation
Expected taxonomic range: Brassicaceae
References: PMID 12369626, 18458837, 11752388

Summary:
Glucosinolates are substituted β-thioglucoside N-hydroxysulfates, formed by certain plants from any one of eight amino acids, namely, alanine, valine, leucine, isoleucine, phenylalanine, methionine, tyrosine and tryptophan. Over 115 naturally occurring glucosinolates have been identified [PMID 18458837]. Much of the diversity amongst glucosinolates arises from the addition of different sized alkyl groups to the side chain of the amino acids, principally valine, phenylalanine and methionine. Glucosinolates are found prominently in the order Brassicaceae, which includes cabbage, mustard, oilseed rape, broccoli, and the model plant Arabidopsis, and are responsible for the typical sharp taste and odor of these plants. The glucosinolates are hydrolyzed by the plant to compounds that are toxic to herbivores, and play an important role in plant defense. The hydrolysis of is catalyzed by myrosinases (b-thioglucoside glucohydrolase, EC 3.2.1.147 ), enzymes that are physically segregated from glucosinolates within the intact plant in specialized ''myrosin'' cells, and are brought into contact by tissue damage. The products of the myrosinase reaction are unstable aglycons, thiohydroximate-O-sulfates, that decompose to different types of products, depending on the chemical nature of the side chain of the parent glucosinolate and the conditions of hydrolysis. Products include nitriles, isothiocyanates, thiocyanates, oxazolidine-2-thiones, and epithionitriles. Glucosinolates with an aliphatic side chain are generally hydrolyzed to yield isothiocyanates at a neutral pH. However, acidic pH or the presence of Fe2+ ions favors the production of nitriles. In some plants, additional proteins are involved in glucosinolate hydrolysis. For example, it has been shown that the presence of an epithiospecifier protein (ESP) results in conversion of thiohydroximate-O-sulfates to bioactive nitriles or epithionitriles [PMID 11752388]. If the parent glucosinolate possessed a terminal alkene group, epithionitriles are formed (by transfer of the sulfur atom from the basic glucosinolate backbone to the terminal alkene residue of the side chain), whereas other glucosinolates are converted to simple nitriles. The protein appears to have no catalytic activity in the absence of myrosinase [PMID 4130022, 11752388, 15845404]. In the absence of ESP, as in some Capparales species, isothiocynates are the only breakdown products [PMID 11752388]. About this pathway : The hydrolysis products of glucosinolates are methylated to volatile sulfur compounds by five distinct isoforms of thiol methyltransferases (TMT) in Brassica oleracea. The produced sulfur volatiles play a role in anti-insect and anti-pathogen activities. The expression pattern of TMT's in cabbage correlated with the glucosinolate accumulation. These TMT's possess the methyltransferase signature in their sequence but had distinct functions from them [PMID 12369626].
